Curated chemical-gene interactions, Comparative Toxicogenomics Database (part 49 of 50)
Organism: Mus musculus

- Stigmasterol inhibits the reaction [[the compound results in increased prostaglandin production involved in inflammatory response] which results in increased abundance of Dinoprostone], in RAW 264.7 Cells (PMID 23535395)
- syringaresinol inhibits the reaction [[the compound results in increased prostaglandin production involved in inflammatory response] which results in increased secretion of Dinoprostone], in RAW 264.7 Cells (PMID 21191767)
- Ursolic Acid inhibits the reaction [[the compound results in increased prostaglandin production involved in inflammatory response] which results in increased abundance of Dinoprostone], in RAW 264.7 Cells (PMID 25753845)
- alternaramide inhibits the reaction [the compound results in increased prostaglandin secretion], in Macrophages, Cell Line (PMID 26620692)
- alternaramide inhibits the reaction [the compound results in increased prostaglandin secretion], in Brain, Cell Line, Transformed (PMID 26620692)
- Arachidonic Acid affects the reaction [PF 3845 inhibits the reaction [[the compound affects prostaglandin secretion] which results in increased secretion of Dinoprostone]], in Microglia, Cell Line (PMID 31121907)
- Arachidonic Acid inhibits the reaction [cyclohexyl carbamic acid 3'-carbamoylbiphenyl-3-yl ester inhibits the reaction [[the compound affects prostaglandin secretion] which results in increased secretion of Dinoprostone]], in Microglia, Cell Line (PMID 31121907)
- aureusidin inhibits the reaction [[the compound affects prostaglandin secretion] which results in increased secretion of Dinoprostone], in RAW 264.7 Cells (PMID 31790703)
- cyclohexyl carbamic acid 3'-carbamoylbiphenyl-3-yl ester inhibits the reaction [[the compound affects prostaglandin secretion] which results in increased secretion of Dinoprostone], in Microglia, Cell Line (PMID 31121907)
- Dexamethasone inhibits the reaction [[the compound results in increased prostaglandin secretion] which results in increased secretion of Dinoprostone], in Microglia, Cell Line, Transformed (PMID 37777167)
- FAAH protein affects the reaction [[the compound affects prostaglandin secretion] which results in increased secretion of Dinoprostone], in Microglia, Cell Line (PMID 31121907)
- the compound affects prostaglandin secretion, in RAW 264.7 Cells (PMID 31790703)
- the compound affects prostaglandin secretion, in Microglia, Cell Line (PMID 31121907)
- the compound affects prostaglandin secretion, in Bone Marrow, Macrophages (PMID 30301768)
- the compound affects prostaglandin secretion, in Kupffer Cells (PMID 30301768)
- the compound affects prostaglandin secretion, in Peritoneum, Macrophages (PMID 30301768)
- [the compound affects prostaglandin secretion] which affects the abundance of Dinoprostone, in Bone Marrow, Macrophages (PMID 30301768)
- [the compound affects prostaglandin secretion] which affects the abundance of Dinoprostone, in Kupffer Cells (PMID 30301768)
- [the compound affects prostaglandin secretion] which results in increased secretion of Dinoprostone, in RAW 264.7 Cells (PMID 31790703)
- [the compound affects prostaglandin secretion] which results in increased secretion of Dinoprostone, in Microglia, Cell Line (PMID 31121907)
- [the compound affects prostaglandin secretion] which results in increased secretion of Dinoprostone, in Peritoneum, Macrophages (PMID 30301768)
- the compound results in increased prostaglandin secretion, in Macrophages, Cell Line (PMID 26620692)
- the compound results in increased prostaglandin secretion, in Brain, Cell Line, Transformed (PMID 26620692)
- the compound results in increased prostaglandin secretion, in Microglia, Cell Line, Transformed (PMID 37777167)
- [the compound results in increased prostaglandin secretion] which results in increased secretion of Dinoprostone, in Microglia, Cell Line, Transformed (PMID 37777167)
- MJN110 affects the reaction [[the compound affects prostaglandin secretion] which affects the abundance of Dinoprostone], in Bone Marrow, Macrophages (PMID 30301768)
- MJN110 affects the reaction [[the compound affects prostaglandin secretion] which affects the abundance of Dinoprostone], in Kupffer Cells (PMID 30301768)
- MJN110 inhibits the reaction [[the compound affects prostaglandin secretion] which results in increased secretion of Dinoprostone], in Peritoneum, Macrophages (PMID 30301768)
- N-methyl-N-((3-(4-pyridinyl)phenyl)methyl)-4'-(aminocarbonyl)(1,1'-biphenyl)-4-yl ester, carbamic acid inhibits the reaction [[the compound affects prostaglandin secretion] which results in increased secretion of Dinoprostone], in Peritoneum, Macrophages (PMID 30301768)
- PF 3845 inhibits the reaction [[the compound affects prostaglandin secretion] which results in increased secretion of Dinoprostone], in Microglia, Cell Line (PMID 31121907)
- 3-(4-methylphenylsulfonyl)-2-propenenitrile inhibits the reaction [the compound results in increased protein import into nucleus], in Microglia, Cell Line (PMID 23236370)
- aureusidin inhibits the reaction [[the compound affects protein import into nucleus] which results in increased import of RELA protein], in RAW 264.7 Cells (PMID 31790703)
- diaoxinxuekang inhibits the reaction [[the compound affects protein import into nucleus] which results in increased import of RELA protein modified form], in RAW 264.7 Cells (PMID 26571085)
- intybin inhibits the reaction [[the compound affects protein import into nucleus] which results in increased import of RELA protein], in Bone Marrow, Macrophages, Cells, Cultured (PMID 33377310)
- the compound affects protein import into nucleus, in RAW 264.7 Cells (PMID 26571085, 31790703)
- the compound affects protein import into nucleus, in Bone Marrow, Macrophages, Cells, Cultured (PMID 33377310)
- [the compound affects protein import into nucleus] which results in increased import of RELA protein, in RAW 264.7 Cells (PMID 31790703)
- [the compound affects protein import into nucleus] which results in increased import of RELA protein, in Bone Marrow, Macrophages, Cells, Cultured (PMID 33377310)
- [the compound affects protein import into nucleus] which results in increased import of RELA protein modified form, in RAW 264.7 Cells (PMID 26571085)
- the compound results in increased protein import into nucleus, in Microglia, Cell Line (PMID 23236370)
- CNR2 protein affects the reaction [[Dextran Sulfate co-treated with the compound] results in increased protein lipidation], in Peritoneum, Macrophages (PMID 27611972)
- [Dextran Sulfate co-treated with the compound] results in increased protein lipidation, in Peritoneum, Macrophages (PMID 27611972)
- HU 308 promotes the reaction [[Dextran Sulfate co-treated with the compound] results in increased protein lipidation], in Peritoneum, Macrophages (PMID 27611972)
- coagulin-L inhibits the reaction [the compound results in increased protein oxidation], in Plasma (PMID 27568862)
- the compound results in increased protein oxidation, in Plasma (PMID 27568862)
- the compound results in increased protein oxidation, in RAW 264.7 Cells (PMID 30261164)
- sesamol inhibits the reaction [the compound results in increased protein oxidation], in RAW 264.7 Cells (PMID 30261164)
- zinc protoporphyrin inhibits the reaction [sesamol inhibits the reaction [the compound results in increased protein oxidation]], in RAW 264.7 Cells (PMID 30261164)
- the compound results in increased protein poly-ADP-ribosylation, in Lung (PMID 11818323)
- N-(oxo-5,6-dihydrophenanthridin-2-yl)-N,N-dimethylacetamide hydrochloride inhibits the reaction [the compound results in increased protein poly-ADP-ribosylation], in Lung (PMID 11818323)
- [the compound co-treated with Adenosine Triphosphate] results in increased protein processing, in Cells, Cultured (PMID 23430110)
- [the compound co-treated with Adenosine Triphosphate] results in increased protein processing, in Macrophages (PMID 23430110)
- [the compound co-treated with Uric Acid] results in increased protein processing, in Cells, Cultured (PMID 23430110)
- [the compound co-treated with Uric Acid] results in increased protein processing, in Macrophages (PMID 23430110)
- [the compound co-treated with Adenosine Triphosphate] results in increased protein secretion, in Macrophages (PMID 23430110)
- [the compound co-treated with Adenosine Triphosphate] results in increased protein secretion, in Cells, Cultured (PMID 23430110)
- [the compound co-treated with Uric Acid] results in increased protein secretion, in Cells, Cultured (PMID 23430110)
- [the compound co-treated with Uric Acid] results in increased protein secretion, in Macrophages (PMID 23430110)
- the compound results in increased pseudopodium assembly, in RAW 264.7 Cells (PMID 33631283)
- Sterols inhibits the reaction [the compound results in increased pseudopodium assembly], in RAW 264.7 Cells (PMID 33631283)
- leojaponin inhibits the reaction [[Nigericin co-treated with the compound] results in increased pyroptosis], in Cell Line (PMID 34118343)
- [Nigericin co-treated with the compound] results in increased pyroptosis, in Cell Line (PMID 34118343)
- 3-(4-chlorophenylselanyl)-1-methyl-1H-indole inhibits the reaction [[the compound affects reactive nitrogen species metabolic process] which results in increased abundance of Nitric Oxide], in Prefrontal Cortex (PMID 33038329)
- 3-(4-chlorophenylselanyl)-1-methyl-1H-indole inhibits the reaction [[the compound affects reactive nitrogen species metabolic process] which results in increased abundance of Nitric Oxide], in Hippocampus (PMID 33038329)
- 9-phenanthrol inhibits the reaction [[the compound affects reactive nitrogen species metabolic process] which results in increased abundance of Nitrites], in Microglia, Cell Line, Transformed (PMID 27246103)
- Glyburide inhibits the reaction [[the compound affects reactive nitrogen species metabolic process] which results in increased abundance of Nitrites], in Microglia, Cell Line, Transformed (PMID 27246103)
- the compound affects reactive nitrogen species metabolic process, in Microglia, Cell Line, Transformed (PMID 27246103)
- the compound affects reactive nitrogen species metabolic process, in Prefrontal Cortex (PMID 33038329)
- the compound affects reactive nitrogen species metabolic process, in Hippocampus (PMID 33038329)
- [the compound affects reactive nitrogen species metabolic process] which results in increased abundance of Nitric Oxide, in Prefrontal Cortex (PMID 33038329)
- [the compound affects reactive nitrogen species metabolic process] which results in increased abundance of Nitric Oxide, in Hippocampus (PMID 33038329)
- [the compound affects reactive nitrogen species metabolic process] which results in increased abundance of Nitrites, in Microglia, Cell Line, Transformed (PMID 27246103)
- 2-(3-benzoyl)-4-hydroxy-1,1-dioxo-2H-1,2-benzothiazine-2-yl-1-phenylethanone inhibits the reaction [the compound results in increased reactive oxygen species biosynthetic process], in Macrophages, Cell Line (PMID 27523796)
- 2-(3-benzoyl)-4-hydroxy-1,1-dioxo-2H-1,2-benzothiazine-2-yl-1-phenylethanone inhibits the reaction [the compound results in increased reactive oxygen species biosynthetic process], in Plasma (PMID 27523796)
- caffeic acid inhibits the reaction [the compound results in increased reactive oxygen species biosynthetic process], in RAW 264.7 Cells, Macrophages, Intracellular Space (PMID 31306686)
- Carbenoxolone inhibits the reaction [the compound results in increased reactive oxygen species biosynthetic process], in Macrophages, Cell Line (PMID 27523796)
- Chlorogenic Acid inhibits the reaction [the compound results in increased reactive oxygen species biosynthetic process], in RAW 264.7 Cells, Macrophages, Intracellular Space (PMID 31306686)
- epigallocatechin gallate inhibits the reaction [the compound results in increased reactive oxygen species biosynthetic process], in Uterus (PMID 36056792)
- Gallic Acid inhibits the reaction [the compound results in increased reactive oxygen species biosynthetic process], in RAW 264.7 Cells, Macrophages, Intracellular Space (PMID 31306686)
- HSD11B1 protein affects the reaction [the compound results in increased reactive oxygen species biosynthetic process], in Macrophages, Cell Line (PMID 27523796)
- [IFNG protein co-treated with the compound] results in increased reactive oxygen species biosynthetic process, in RAW 264.7 Cells (PMID 28454271)
- kaempferol inhibits the reaction [the compound results in increased reactive oxygen species biosynthetic process], in RAW 264.7 Cells, Macrophages, Intracellular Space (PMID 31306686)
- [the compound co-treated with IFNG] results in increased reactive oxygen species biosynthetic process, in Bone Marrow, Macrophages (PMID 21940034)
- the compound results in increased reactive oxygen species biosynthetic process, in Macrophages, Cell Line (PMID 27523796)
- the compound results in increased reactive oxygen species biosynthetic process, in Plasma (PMID 27523796)
- the compound results in increased reactive oxygen species biosynthetic process, in RAW 264.7 Cells, Macrophages, Intracellular Space (PMID 31306686)
- the compound results in increased reactive oxygen species biosynthetic process, in Microglia, Cell Line, Intracellular Space (PMID 24476502)
- the compound results in increased reactive oxygen species biosynthetic process, in Hippocampus, Neurons, Cell Line (PMID 36169195)
- the compound results in increased reactive oxygen species biosynthetic process, in Uterus (PMID 36056792)
- N-(oxo-5,6-dihydrophenanthridin-2-yl)-N,N-dimethylacetamide hydrochloride inhibits the reaction [the compound results in increased reactive oxygen species biosynthetic process], in Microglia, Cell Line, Intracellular Space (PMID 24476502)
- Ozone inhibits the reaction [[[Industrial Waste results in increased abundance of Water Pollutants] which co-treated with naphthenic acid] promotes the reaction [[the compound co-treated with IFNG] results in increased reactive oxygen species biosynthetic process]], in Bone Marrow, Macrophages (PMID 21940034)
- palmatine inhibits the reaction [the compound results in increased reactive oxygen species biosynthetic process], in Hippocampus, Neurons, Cell Line (PMID 36169195)
- Plant Extracts inhibits the reaction [the compound results in increased reactive oxygen species biosynthetic process], in RAW 264.7 Cells, Macrophages, Intracellular Space (PMID 31306686)
- protocatechuic acid inhibits the reaction [the compound results in increased reactive oxygen species biosynthetic process], in RAW 264.7 Cells, Macrophages, Intracellular Space (PMID 31306686)
- Uric Acid inhibits the reaction [[IFNG protein co-treated with the compound] results in increased reactive oxygen species biosynthetic process], in RAW 264.7 Cells (PMID 28454271)
- zinc protoporphyrin inhibits the reaction [2-(3-benzoyl)-4-hydroxy-1,1-dioxo-2H-1,2-benzothiazine-2-yl-1-phenylethanone inhibits the reaction [the compound results in increased reactive oxygen species biosynthetic process]], in Macrophages, Cell Line (PMID 27523796)
- zinc protoporphyrin inhibits the reaction [Carbenoxolone inhibits the reaction [the compound results in increased reactive oxygen species biosynthetic process]], in Macrophages, Cell Line (PMID 27523796)
- 3-(4-chlorophenylselanyl)-1-methyl-1H-indole inhibits the reaction [[the compound affects reactive oxygen species metabolic process] which results in increased abundance of Reactive Oxygen Species], in Neutrophils (PMID 33038329)
- 3-(4-chlorophenylselanyl)-1-methyl-1H-indole inhibits the reaction [[the compound affects reactive oxygen species metabolic process] which results in increased abundance of Reactive Oxygen Species], in Lymphocytes (PMID 33038329)
- 3-(4-chlorophenylselanyl)-1-methyl-1H-indole inhibits the reaction [[the compound affects reactive oxygen species metabolic process] which results in increased abundance of Reactive Oxygen Species], in Monocytes (PMID 33038329)
- 3-(4-chlorophenylselanyl)-1-methyl-1H-indole inhibits the reaction [[the compound affects reactive oxygen species metabolic process] which results in increased abundance of Reactive Oxygen Species], in Prefrontal Cortex (PMID 33038329)
- 3-(4-chlorophenylselanyl)-1-methyl-1H-indole inhibits the reaction [[the compound affects reactive oxygen species metabolic process] which results in increased abundance of Reactive Oxygen Species], in Hippocampus (PMID 33038329)
- 3,4-dihydroxybenzohydroxamic acid inhibits the reaction [the compound results in increased reactive oxygen species metabolic process], in Macrophages, Cell Line, Transformed (PMID 25843059)
- 4-(4-fluorophenyl)sulfonyl-5-methylthio-2-phenyloxazole analog inhibits the reaction [[[Palmitic Acid co-treated with the compound] affects reactive oxygen species metabolic process] which results in increased abundance of Reactive Oxygen Species], in Macrophages, Cells, Cultured, Mitochondria (PMID 29650965)
- 4-(4-fluorophenyl)sulfonyl-5-methylthio-2-phenyloxazole inhibits the reaction [[[Palmitic Acid co-treated with the compound] affects reactive oxygen species metabolic process] which results in increased abundance of Reactive Oxygen Species], in Macrophages, Cells, Cultured, Mitochondria (PMID 29650965)
- 6,7-dihydroxyflavone inhibits the reaction [[the compound results in increased reactive oxygen species metabolic process] which results in increased abundance of Reactive Oxygen Species], in RAW 264.7 Cells (PMID 38053484)
- 7-hydroxyflavone inhibits the reaction [[the compound results in increased reactive oxygen species metabolic process] which results in increased abundance of Reactive Oxygen Species], in RAW 264.7 Cells (PMID 38053484)
- acetovanillone inhibits the reaction [[[the compound co-treated with Uric Acid] affects reactive oxygen species metabolic process] which results in increased abundance of Reactive Oxygen Species], in RAW 264.7 Cells, Intracellular Space (PMID 36796188)
- Acetylcysteine inhibits the reaction [[[the compound results in increased susceptibility to bavachinin] which results in increased reactive oxygen species metabolic process] which results in increased abundance of 5-(6'-triphenylphosphoniumhexyl)-5,6-dihydro-6-phenyl-3,8-phenanthridinediammine], in Bone Marrow, Macrophages, Cells, Cultured, Mitochondria (PMID 38969277)
- chaetoglobosins inhibits the reaction [[the compound affects reactive oxygen species metabolic process] which results in increased abundance of Reactive Oxygen Species], in RAW 264.7 Cells (PMID 33285210)
- diallyl trisulfide inhibits the reaction [[[the compound co-treated with Uric Acid] affects reactive oxygen species metabolic process] which results in increased abundance of Reactive Oxygen Species], in RAW 264.7 Cells, Intracellular Space (PMID 36796188)
- diallyl trisulfide inhibits the reaction [[[the compound co-treated with Uric Acid] affects reactive oxygen species metabolic process] which results in increased abundance of Reactive Oxygen Species], in RAW 264.7 Cells, Mitochondria (PMID 36796188)
- diphenyliodonium inhibits the reaction [the compound results in increased reactive oxygen species metabolic process], in Macrophages, Cell Line (PMID 24412305)
- Genistein inhibits the reaction [the compound results in increased reactive oxygen species metabolic process], in Microglia, Cell Line (PMID 24491678)
- the compound affects reactive oxygen species metabolic process, in Microglia, Cell Line (PMID 31121907)
- the compound affects reactive oxygen species metabolic process, in RAW 264.7 Cells (PMID 33285210)
- the compound affects reactive oxygen species metabolic process, in Neutrophils (PMID 33038329)
- the compound affects reactive oxygen species metabolic process, in Lymphocytes (PMID 33038329)
- the compound affects reactive oxygen species metabolic process, in Monocytes (PMID 33038329)
- the compound affects reactive oxygen species metabolic process, in Prefrontal Cortex (PMID 33038329)
- the compound affects reactive oxygen species metabolic process, in Hippocampus (PMID 33038329)
- [the compound affects reactive oxygen species metabolic process] which results in increased abundance of Reactive Oxygen Species, in Microglia, Cell Line (PMID 31121907)
- [the compound affects reactive oxygen species metabolic process] which results in increased abundance of Reactive Oxygen Species, in RAW 264.7 Cells (PMID 33285210)
- [the compound affects reactive oxygen species metabolic process] which results in increased abundance of Reactive Oxygen Species, in Neutrophils (PMID 33038329)
- [the compound affects reactive oxygen species metabolic process] which results in increased abundance of Reactive Oxygen Species, in Lymphocytes (PMID 33038329)
- [the compound affects reactive oxygen species metabolic process] which results in increased abundance of Reactive Oxygen Species, in Monocytes (PMID 33038329)
- [the compound affects reactive oxygen species metabolic process] which results in increased abundance of Reactive Oxygen Species, in Prefrontal Cortex (PMID 33038329)
- [the compound affects reactive oxygen species metabolic process] which results in increased abundance of Reactive Oxygen Species, in Hippocampus (PMID 33038329)
- [the compound affects the susceptibility to [Air Pollutants results in increased abundance of Particulate Matter]] which results in increased reactive oxygen species metabolic process, in Bone Marrow, Macrophages, Cells, Cultured (PMID 37062408)
- [[the compound affects the susceptibility to [Air Pollutants results in increased abundance of Particulate Matter]] which results in increased reactive oxygen species metabolic process] which results in increased abundance of Reactive Oxygen Species, in Bone Marrow, Macrophages, Cells, Cultured (PMID 37062408)
- [the compound co-treated with Galactosamine] affects reactive oxygen species metabolic process, in Liver (PMID 32453893)
- [[the compound co-treated with Galactosamine] affects reactive oxygen species metabolic process] which results in increased abundance of Reactive Oxygen Species, in Liver (PMID 32453893)
- [the compound co-treated with Galactose] affects reactive oxygen species metabolic process, in Liver (PMID 34416243)
- [[the compound co-treated with Galactose] affects reactive oxygen species metabolic process] which results in increased abundance of Reactive Oxygen Species, in Liver (PMID 34416243)
- [the compound co-treated with IFNG protein] affects reactive oxygen species metabolic process, in Intestines, Macrophages (PMID 36281492)
- [[the compound co-treated with IFNG protein] affects reactive oxygen species metabolic process] which results in increased abundance of Reactive Oxygen Species, in Intestines, Macrophages (PMID 36281492)
- [the compound co-treated with Uric Acid] affects reactive oxygen species metabolic process, in RAW 264.7 Cells, Intracellular Space (PMID 36796188)
- [the compound co-treated with Uric Acid] affects reactive oxygen species metabolic process, in RAW 264.7 Cells, Mitochondria (PMID 36796188)
- [[the compound co-treated with Uric Acid] affects reactive oxygen species metabolic process] which results in increased abundance of Reactive Oxygen Species, in RAW 264.7 Cells, Intracellular Space (PMID 36796188)
- [[the compound co-treated with Uric Acid] affects reactive oxygen species metabolic process] which results in increased abundance of Reactive Oxygen Species, in RAW 264.7 Cells, Mitochondria (PMID 36796188)
- the compound results in increased reactive oxygen species metabolic process, in Macrophages, Cell Line (PMID 23867654, 24412305)
- the compound results in increased reactive oxygen species metabolic process, in Microglia, Cell Line (PMID 24491678)
- the compound results in increased reactive oxygen species metabolic process, in Macrophages, Cell Line, Transformed (PMID 25843059)
- the compound results in increased reactive oxygen species metabolic process, in RAW 264.7 Cells (PMID 38053484)
- [the compound results in increased reactive oxygen species metabolic process] which results in increased abundance of Reactive Oxygen Species, in RAW 264.7 Cells (PMID 38053484)
- [the compound results in increased susceptibility to bavachinin] which results in increased reactive oxygen species metabolic process, in Bone Marrow, Macrophages, Cells, Cultured, Mitochondria (PMID 38969277)
- [[the compound results in increased susceptibility to bavachinin] which results in increased reactive oxygen species metabolic process] which results in increased abundance of 5-(6'-triphenylphosphoniumhexyl)-5,6-dihydro-6-phenyl-3,8-phenanthridinediammine, in Bone Marrow, Macrophages, Cells, Cultured, Mitochondria (PMID 38969277)
- [Palmitic Acid co-treated with the compound] affects reactive oxygen species metabolic process, in Macrophages, Cells, Cultured, Mitochondria (PMID 29650965)
- [[Palmitic Acid co-treated with the compound] affects reactive oxygen species metabolic process] which results in increased abundance of Reactive Oxygen Species, in Macrophages, Cells, Cultured, Mitochondria (PMID 29650965)
- PF 3845 inhibits the reaction [[the compound affects reactive oxygen species metabolic process] which results in increased abundance of Reactive Oxygen Species], in Microglia, Cell Line (PMID 31121907)
- Rimonabant inhibits the reaction [[the compound affects reactive oxygen species metabolic process] which results in increased abundance of Reactive Oxygen Species], in Microglia, Cell Line (PMID 31121907)
- RNF31 protein affects the reaction [[[the compound co-treated with Galactose] affects reactive oxygen species metabolic process] which results in increased abundance of Reactive Oxygen Species], in Liver (PMID 34416243)
- S-allylcysteine inhibits the reaction [[[the compound co-treated with Galactosamine] affects reactive oxygen species metabolic process] which results in increased abundance of Reactive Oxygen Species], in Liver (PMID 32453893)
- Thiazolidines analog inhibits the reaction [the compound results in increased reactive oxygen species metabolic process], in Macrophages, Cell Line (PMID 24412305)
- [Uric Acid co-treated with the compound] results in increased reactive oxygen species metabolic process, in Dendritic Cells (PMID 23619996)
- the compound results in decreased regulation of blood pressure, in Cardiovascular System (PMID 9038718)
- the compound results in increased regulation of cell shape, in Microglia, Cells, Cultured (PMID 27444121)
- the compound results in increased regulation of cytokine production involved in inflammatory response, in RAW 264.7 Cells (PMID 32617861)
- rhoifolin inhibits the reaction [the compound results in increased regulation of cytokine production involved in inflammatory response], in RAW 264.7 Cells (PMID 32617861)
- kaempferol inhibits the reaction [[the compound affects regulation of establishment of endothelial barrier] which results in increased abundance of Evans Blue], in Lung (PMID 36243145)
- [the compound affects regulation of establishment of endothelial barrier] which results in increased abundance of Evans Blue, in Lung (PMID 36243145)
- benzyloxycarbonyl-valyl-alanyl-aspartyl-fluoromethane inhibits the reaction [[triptolide co-treated with the compound] affects regulation of glycogen metabolic process], in Liver (PMID 30633930)
- benzyloxycarbonyl-valyl-alanyl-aspartyl-fluoromethane inhibits the reaction [[[triptolide co-treated with the compound] affects regulation of glycogen metabolic process] which results in decreased abundance of Liver Glycogen], in Liver (PMID 30633930)
- necrostatin-1 inhibits the reaction [[triptolide co-treated with the compound] affects regulation of glycogen metabolic process], in Liver (PMID 30633930)
- necrostatin-1 inhibits the reaction [[[triptolide co-treated with the compound] affects regulation of glycogen metabolic process] which results in decreased abundance of Liver Glycogen], in Liver (PMID 30633930)
- [triptolide co-treated with the compound] affects regulation of glycogen metabolic process, in Liver (PMID 30633930)
- [[triptolide co-treated with the compound] affects regulation of glycogen metabolic process] which results in decreased abundance of Liver Glycogen, in Liver (PMID 30633930)
- alpha-viniferin inhibits the reaction [the compound affects regulation of lipid kinase activity], in Microglia, Cell Line (PMID 24859013)
- the compound affects regulation of lipid kinase activity, in Microglia, Cell Line (PMID 24859013)
- Cyclosporine inhibits the reaction [[the compound co-treated with Calcium] affects regulation of mitochondrial membrane permeability], in Mitochondria (PMID 36725022)
- [the compound co-treated with Calcium] affects regulation of mitochondrial membrane permeability, in Mitochondria (PMID 36725022)
- 4-(4-fluorophenyl)sulfonyl-5-methylthio-2-phenyloxazole analog inhibits the reaction [[Palmitic Acid co-treated with the compound] affects regulation of mitochondrial membrane potential], in Macrophages, Cells, Cultured, Mitochondria (PMID 29650965)
- 4-(4-fluorophenyl)sulfonyl-5-methylthio-2-phenyloxazole inhibits the reaction [[Palmitic Acid co-treated with the compound] affects regulation of mitochondrial membrane potential], in Macrophages, Cells, Cultured, Mitochondria (PMID 29650965)
- diallyl trisulfide inhibits the reaction [[the compound co-treated with Uric Acid] affects regulation of mitochondrial membrane potential], in RAW 264.7 Cells, Mitochondria (PMID 36796188)
- diallyl trisulfide inhibits the reaction [[the compound co-treated with Uric Acid] affects regulation of mitochondrial membrane potential], in Bone Marrow Cells, Macrophages, Cells, Cultured, Mitochondria (PMID 36796188)

Compound: Lipopolysaccharides (MeSH D008070)
